Relations of Homo sapiens B3GALT5 in HumanCyc, through Pathway Commons
Pathway Commons derived these pairs by rule from the database's reactions. Any PMIDs belong to those reactions, and may not test the pair.

B3GALT5 catalyses a step that follows the step catalysed by GALT [PMID 3349045, 10212226, 10837462].
B3GALT5 catalyses a step that precedes the step catalysed by NME1 [PMID 3349045, 9924799, 10212226, 10837462]; NME2 [PMID 3349045, 9924799, 10212226, 10837462]; NME2P1 [PMID 3349045, 10212226, 10837462]; NME3 [PMID 3349045, 10212226, 10837462]; NME4 [PMID 3349045, 9098850, 10212226, 10837462]; NME5 [PMID 3349045, 10212226, 10837462]; NME6 [PMID 3349045, 10212226, 10837462]; NME7 [PMID 3349045, 10212226, 10837462]; RRM1 [PMID 3349045, 10212226, 10837462, 16376858]; RRM2 [PMID 3349045, 10212226, 10837462, 16376858]; RRM2B [PMID 3349045, 10212226, 10837462].